MNXR200889: reaction in the MetaNetX namespace

Reaction: myceliothermophin E = (5Z)-5-(2-methylpropylidene)-3-[(2E,6R,8E,10E,12E)-6,8,10,12-tetramethyltetradeca-2,8,10,12-tetraenoyl]-2,5-dihydro-1H-pyrrol-2-one
Mass and charge balanced.
Compounds:
- myceliothermophin E (MNXM1128851; chebi:167709), C26H37NO2, charge 0, SMILES C/C=C(\C)[C@@H]1C(C)=C[C@]2(C)C[C@H](C)CC[C@H]2[C@@H]1C(=O)C1=C/C(=C/C(C)C)NC1=O
- (5Z)-5-(2-methylpropylidene)-3-[(2E,6R,8E,10E,12E)-6,8,10,12-tetramethyltetradeca-2,8,10,12-tetraenoyl]-2,5-dihydro-1H-pyrrol-2-one (MNXM1129100; chebi:169932), C26H37NO2, charge 0, SMILES C/C=C(C)/C=C(C)/C=C(\C)C[C@H](C)CC/C=C/C(=O)C1=C/C(=C/C(C)C)NC1=O

The same reaction in each source database:
- Rhea 67312: (5Z)-5-(2-methylpropylidene)-3-[(2E,6R,8E,10E,12E)-6,8,10,12-tetramethyltetradeca-2,8,10,12-tetraenoyl]-2,5-dihydro-1H-pyrrol-2-one = myceliothermophin E
